# CTDP1
Type: protein
Organism: Homo sapiens
Identifier: Q9Y5B0
Protein name: RNA polymerase II subunit A C-terminal domain phosphatase

Targets:
CTDP1 up-regulates the activity of WEE1 by dephosphorylation. PMID 27670139
CTDP1 down-regulates the activity of CDK1 by dephosphorylation. PMID 26653855
CTDP1 down-regulates the activity of MASTL by dephosphorylation at Ser453, Ser90. PMID 26653855